# 17beta-Hydroxy-1,17-dimethylestr-5(10)-en-3-one
KEGG compound C15070

Properties:
Formula: C20H30O2
Exact mass: 302.2246
Mol weight: 302.45

Cross-references:
PubChem: 17396067
ChEBI: 79590
J-GLOBAL: J2.792.300C
